ADGRG1 (G protein-coupled receptor 56)
Signalling relations curated in SPIKE. Organism: Homo sapiens.

Member of: Adhesion GPCRs (family)